mir93 (ZFIN:ZDB-MIRNAG-050609-34)
GO-CAM causal activity model. Organism: Danio rerio.

Annotated activities:
- mir93 acts causally upstream of or within miRNA-mediated post-transcriptional gene silencing [author statement without traceable support: PMID 15774722]
- mir93 has no recorded molecular function [no data found: GO_REF:0000015]
Other statements:
- mir93 has no recorded location [no data found: GO_REF:0000015]